A drug group

The drug group described above: Rodatristat
KEGG drug group DG02986

## Members
  D11317  Rodatristat (USAN)
  D11318  Rodatristat ethyl (USAN)
